A drug

Properties:
  Formula: C27H36O7
  Exact mass: 472.2461
  Mol weight: 472.57

Efficacy:
  Anti-inflammatory, Glucocorticoid receptor agonist

Targets:
  NR3C1 (GR)

Pathways of the targets:
  Neuroactive ligand-receptor interaction (hsa04080)

Metabolism:
  Enzyme: CYP3A4

Class:
  Anti-inflammatory
  DG01955  Corticosteroid
  DG02068  Glucocorticoid
  Metabolizing enzyme substrate
  DG01633  CYP3A/CYP3A4 substrate
  DG02913  CYP3A4 substrate

This drug is Methylprednisolone aceponate (INN).
KEGG drug D07203
Also called: Advantan (TN)

Classification:
  Anatomical Therapeutic Chemical (ATC) classification > D DERMATOLOGICALS > D07 CORTICOSTEROIDS, DERMATOLOGICAL PREPARATIONS > D07A CORTICOSTEROIDS, PLAIN > D07AA Corticosteroids, weak (group I) > D07AA01 Methylprednisolone
  Anatomical Therapeutic Chemical (ATC) classification > D DERMATOLOGICALS > D07 CORTICOSTEROIDS, DERMATOLOGICAL PREPARATIONS > D07A CORTICOSTEROIDS, PLAIN > D07AC Corticosteroids, potent (group III) > D07AC14 Methylprednisolone aceponate
  Anatomical Therapeutic Chemical (ATC) classification > D DERMATOLOGICALS > D10 ANTI-ACNE PREPARATIONS > D10A ANTI-ACNE PREPARATIONS FOR TOPICAL USE > D10AA Corticosteroids, combinations for treatment of acne > D10AA02 Methylprednisolone
  Anatomical Therapeutic Chemical (ATC) classification > H SYSTEMIC HORMONAL PREPARATIONS, EXCL. SEX HORMONES AND INSULINS > H02 CORTICOSTEROIDS FOR SYSTEMIC USE > H02A CORTICOSTEROIDS FOR SYSTEMIC USE, PLAIN > H02AB Glucocorticoids > H02AB04 Methylprednisolone
  Drug groups > Anti-inflammatory > DG01955  Corticosteroid > DG02068  Glucocorticoid > DG00410  Methylprednisolone
  Drug groups > Metabolizing enzyme substrate > DG01633  CYP3A/CYP3A4 substrate > DG02913  CYP3A4 substrate > DG00410  Methylprednisolone
  Target-based classification of drugs > Nuclear receptors > Estrogen like receptors > 3-Ketosteroid receptor > NR3C1 (GR)
  Drug metabolizing enzymes and transporters [br08309.html] > Drug metabolizing enzymes

Comment:
  ATC code: D07AA01 D07AC14 D10AA02 H02AB04
  Chemical structure group: DG00410
  Product (DG00410): D00407<JP/US> D00751<JP/US> D00979<JP/US>

Cross-references:
  CAS: 86401-95-8
  PubChem: 51091541
  LigandBox: D07203
  NIKKAJI: J25.810E
